Protein: Rem1 (rad and gem related GTP binding protein 1)
Species: Mus musculus
Database: PhosphoSitePlus regulatory sites
Protein type: G protein; G protein, monomeric; G protein, monomeric, RGK
UniProt: O35929

Modified sites with a known effect (2):
- S262 phosphorylation: PSPRRRAsLGQRARR | function: intracellular localization | PMID 17605760
- S288 phosphorylation: RRALKARsKSCHNLA | function: molecular association, regulation; intracellular localization | protein binding: 14-3-3 beta (disrupted) | PMID 17605760
